MNXR164041: reaction in the MetaNetX namespace

Reaction: a [MOCS3 protein]-L-cysteine + a [3-mercaptopyruvate sulfurtransferase]-S-sulfanyl-L-cysteine = a [MOCS3]-S-sulfanylcysteine + a [3-mercaptopyruvate sulfurtransferase]-L-cysteine
Mass and charge balanced.
EC numbers: 2.8.1

The same reaction in each source database:
- MetaCyc RXN-18704: a [3-mercaptopyruvate sulfurtransferase]-S-sulfanyl-L-cysteine + a [MOCS3 protein]-L-cysteine => a [3-mercaptopyruvate sulfurtransferase]-L-cysteine + a [MOCS3]-S-sulfanylcysteine
